SNX1 (Homo sapiens): relations recorded in Comparative Toxicogenomics Database
Pathway Commons computed the links between genes from records about chemicals. Many just mean that two genes share a chemical or a treatment in the cited papers.

SNX1 has its expression controlled by FGF2 [PMID 37664457]; NOG [PMID 27188386].
SNX1 has its state changed by OGA.
SNX1 is affected by 2,2',4,4'-Tetrabromodiphenyl ether [PMID 31675489]; Arsenic [PMID 27838757]; CGP 52608 [PMID 28238834]; FR900359 [PMID 37730182]; Selenium [PMID 19244175]; aflatoxin B1 [PMID 27153756]; benzo[a]pyrene [PMID 27901495]; bisphenol A [PMID 37567409]; caffeine [PMID 35688186]; cisplatin [PMID 27392435]; clozapine [PMID 34122009]; copper(II) sulfate [PMID 19549813]; disodium selenite [PMID 18175754]; dorsomorphin [PMID 27188386]; enzyme inhibitor [PMID 23301498]; ivermectin [PMID 32959892]; methylmercury chloride [PMID 28001369]; perfluorooctanoic acid [PMID 26879310]; sodium arsenite [PMID 33939924]; tert-butyl hydroperoxide [PMID 15336504]; tetrahydropalmatine [PMID 20109541]; trichostatin A [PMID 24935251]; valproic acid [PMID 23179753, 24383497, 24935251, 25192806, 25979313, 26272509 and 2 more].
SNX1 is in a complex with CAPRIN1; RORA.